1,3-di-(9Z)-octadecenoyl-2-hexadecanoylglycerol + H2O = 1,3-di-(9Z-octadecenoyl)-glycerol + hexadecanoate + H(+)
Rhea reaction RHEA:38419

Left side:
- 1,3-di-(9Z)-octadecenoyl-2-hexadecanoylglycerol [1,3-dioleoyl-2-palmitoylglycerol]: CHEBI:75846; formula C55H102O6, charge 0; SMILES CCCCCCCC/C=C\CCCCCCCC(=O)OCC(COC(=O)CCCCCCC/C=C\CCCCCCCC)OC(=O)CCCCCCCCCCCCCCC
- H2O [water]: CHEBI:15377; formula H2O, charge 0; SMILES O
Right side:
- 1,3-di-(9Z-octadecenoyl)-glycerol [1,3-dioleoylglycerol]: CHEBI:75735; formula C39H72O5, charge 0; SMILES CCCCCCCC/C=C\CCCCCCCC(=O)OCC(O)COC(=O)CCCCCCC/C=C\CCCCCCCC
- hexadecanoate: CHEBI:7896; formula C16H31O2, charge -1; SMILES CCCCCCCCCCCCCCCC(=O)[O-]
- H(+) [hydron]: CHEBI:15378; formula H, charge 1; SMILES [H+]
Reaction SMILES (left to right): CCCCCCCC/C=C\CCCCCCCC(=O)OCC(COC(=O)CCCCCCC/C=C\CCCCCCCC)OC(=O)CCCCCCCCCCCCCCC.[H]O[H]>>CCCCCCCC/C=C\CCCCCCCC(=O)OCC(O)COC(=O)CCCCCCC/C=C\CCCCCCCC.CCCCCCCCCCCCCCCC(=O)[O-].[H+]
Status: approved, chemically balanced.
Gene Ontology function: GO:0004806 triacylglycerol lipase activity
Specific form of: a triacylglycerol + H2O = a 1,3-diacylglycerol + a fatty acid + H(+) (RHEA:38495)

Enzymes curated in Swiss-Prot (4 proteins, 4 organisms):
- Mus musculus (Mouse): Pnpla2, Patatin-like phospholipase domain-containing protein 2 (Q8BJ56; physiological direction left-to-right; experimental; PMID:23066022)
- Bos taurus (Bovine): PNPLA2, Patatin-like phospholipase domain-containing protein 2 (Q2KI18; physiological direction left-to-right; by similarity)
- Homo sapiens (Human): PNPLA2, Patatin-like phospholipase domain-containing protein 2 (Q96AD5; physiological direction left-to-right; by similarity)
- Rattus norvegicus (Rat): Pnpla2, Patatin-like phospholipase domain-containing protein 2 (P0C548; physiological direction left-to-right; by similarity)

Literature: PMID:23066022
